PRLH: pathway-derived functional interactions
Reactome functional interaction network. Organism: Homo sapiens.

- PRLH is functionally linked, without direction, to [same complex, shared input] PRLHR.